Organisms with evidence: Pyrococcus sp. ST04, Thermoanaerobacter brockii, Escherichia coli str. K-12 substr. MG1655, Lactococcus lactis
Source: MetaCyc
The source copy stores no step order; order and directions below are inferred from shared metabolites.

Reaction steps:
1. kojibiose + phosphate <=> D-glucopyranose + β-D-glucopyranose 1-phosphate (EC 2.4.1.230)
   enzyme: kojibiose phosphorylase [Pyrococcus sp. ST04], encoded by psKP (I3RFR4)
   enzyme: kojibiose phosphorylase [Thermoanaerobacter brockii], encoded by kojP (Q8L163); inhibited by Pb2+, Hg2+
   enzyme: kojibiose phosphorylase [Escherichia coli], encoded by ycjT (b1316); located in cytosol
2. β-D-glucopyranose 1-phosphate <=> β-D-glucose 6-phosphate (EC 5.4.2.6)
   enzyme: β-phosphoglucomutase, gene not recorded; cofactors: glucose-1,6-bisphosphate; activated by Mn2+ (allosteric), Mg2+ (allosteric), Co2+ (allosteric); inhibited by Ca2+, fluoride, arsenate
   enzyme: β-phosphoglucomutase, gene not recorded; cofactors: Mn2+
   enzyme: β-phosphoglucomutase [Lactococcus lactis], encoded by pgmB (LL0429)
   enzyme: β-phosphoglucomutase [Escherichia coli], encoded by ycjU (b1317); cofactors: Mg2+; located in cytosol
   enzyme: β-phosphoglucomutase [Pyrococcus sp. ST04], encoded by β-pgm (I3RFR5); cofactors: Mg2+

Genes (6): psKP, kojP, ycjT, pgmB, ycjU, β-pgm

This is the pathway kojibiose degradation

Identifier: PWY-7459
Pathway class: Sugar Degradation
Expected taxonomic range: Bacteria; Archaea
